Candidate Mus musculus genes, from OCR of the figure and alias matching: oh, Ipp, Fas, H20

Caption: The biosynthesis pathway of the phospholipid core up to and including phospholipid headgroup activation. *In the initial fatty-acid biosynthesis reaction, both substrates are transesterified from CoA to ACP. This also occurs during each malonyl–CoA addition cycle, but these ACP groups are regenerated and therefore not shown in this step. **The PlsB of some organisms accepts acyl-CoA as well and the PlsXY pathway steps and acyl-phosphate intermediate are omitted for clarity
Paper: The catalytic and structural basis of archaeal glycerophospholipid biosynthesis. Niels A. W. de Kok, et al. Extremophiles. 2022;26(3):29. PMC9385802, F1
Pathway figure: Catalytic and structural basis of archaeal glycerophospholipid biosynthesis
